Cell-cycle–dependent GARP-like transcriptional repressor regulates the initiation of differentiation in Giardia lamblia
A cell-cycle–dependent GARP-like transcriptional repressor regulates the initiation of differentiation in Giardia lamblia. Han-Wei Shih, et al. Proc Natl Acad Sci U S A. 2022 May 31;119(22):e2204402119. PMC9295799, F5

Schematic overview of the dosage-dependent transcriptional responses during encystation. (Top) Timeline for encystation that includes 7 h marked by ESVs (closed pink circle) that traffic CWPs; the 18-h middle stage, with ESVs and ECVs (closed blue circle) that traffic the GalNAc sugars; the 24-h middle-late stage, with cysts that have begun disassembly of their cytoskeletons; and the 48-h late stage, with mature cysts. (Middle) Expression profiles of GLP4 (magenta), MYB2 (green), CWPs (red), and GalNAc enzymes (black) in response to encystation stimuli. GLP4 increases rapidly within 30 min and decreases at 4 h, MYB2 increases within 2 to 4 h, CWPs increase within 2 to 4 h, and enzymes in the GalNAc pathway increase by 7 to 18 h. (Bottom) Regulatory relationship of GLP4, MYB2, CWPs, and enzymes of the GalNAc pathway in G1+S and G2+M cells after exposure to encystation stimuli. (Bottom left) GLP4 and MYB2 are not up-regulated in the trophozoite (preencystation). CWPs and GalNAc enzymes remain uninduced. (Bottom right) Giardia cells accumulate in the G2+M phase in response to encystation stimuli (accumulation is depicted by the size of the blue arrows). MYB2 has been shown to bind the promoter regions of CWP1 to CWP3 and G6PI-B, as well as function as an activator in previous studies. In the G1+S phase, GLP4 is up-regulated to repress MYB2; hence, CWPs and GalNAc enzymes are down-regulated. In the G2+M phase, GLP4 is down-regulated and MYB2 is up-regulated. Therefore, CWPs and GalNAc enzymes are up-regulated.
